Reaction: 1,2-Diacyl-sn-glycerol(14:0/16:1(9Z)) + Phosphatidylcholine(14:0/16:1(9Z)) = 1-14:0-2-lysophosphatidylcholine + Triacylglycerol (14:0/16:1(9Z)/16:1(9Z))
Not balanced or not checked.
Compounds:
- 1,2-Diacyl-sn-glycerol(14:0/16:1(9Z)) (MNXM1091499; biggM:12dgr1401619Z)
- Phosphatidylcholine(14:0/16:1(9Z)) (MNXM1093704; biggM:pc1401619Z)
- 1-14:0-2-lysophosphatidylcholine (MNXM1091648; biggM:1agpc140)
- Triacylglycerol (14:0/16:1(9Z)/16:1(9Z)) (MNXM1094160; biggM:tag1401619Z1619Z)

The same reaction in each source database:
- BiGG: 1-14:0-2-lysophosphatidylcholine + Triacylglycerol (14:0/16:1(9Z)/16:1(9Z)) = 1,2-Diacyl-sn-glycerol(14:0/16:1(9Z)) + Phosphatidylcholine(14:0/16:1(9Z))

Names: Phospholipid: diacylglycerol acyltransferase (14:0/16:1(9Z)/16:1(9Z))

Source identifiers: BiGG PLDAGAT_MYRS_HDE_HDE_PC_1_c
MetaNetX MNXR161724
